L19_leader regulon
Lactobacillus johnsonii NCC 533, RegPrecise 3

Biological process: Ribosome biogenesis
Regulator family: RF00556
Regulog: L19_leader - Lactobacillaceae
Regulator type: RNA regulatory element
Size: 1 genes in 1 operons
Method: comparative genomics reconstruction; positions are relative to the first gene's start codon

Regulated operons:
Operon rplS
  Element: ATGGGTATTCCGCTG... at -55 (score 24.4)
  rplS (LJ1512): LSU ribosomal protein L19p
